Pathway: L-histidine degradation into L-glutamate
Organism: Cupriavidus taiwanensis (strain DSM 17343 / BCRC 17206 / CCUG 44338 / CIP 107171 / LMG 19424 / R1) (Ralstonia taiwanensis (strain LMG 19424))

Class: Amino-acid degradation

Sub-pathway: N-formimidoyl-L-glutamate from L-histidine
Step 3 of 3: Imidazolonepropionase, gene hutI (RALTA_A2489), UniProt B3R6A3, EC 3.5.2.7
  4-imidazolone-5-propanoate + H2O = N-formimidoyl-L-glutamate [RHEA:23660]
  Cofactors: Zn(2+), Fe(3+)
  Location: Cytoplasm
  Function: Catalyzes the hydrolytic cleavage of the carbon-nitrogen bond in imidazolone-5-propanoate to yield N-formimidoyl-L-glutamate. It is the third step in the universal histidine degradation pathway.
  Evidence for the pathway: by sequence model
